# Strigol
KEGG compound C09190

[Properties]
  Formula: C19H22O6
  Exact mass: 346.1416
  Mol weight: 346.37

[Reactions]
  5-Deoxystrigol <=> Strigol (R08990, EC 1.14.13.-)

[Pathways]
  Carotenoid biosynthesis (map00906)
  Biosynthesis of plant hormones (map01070)
  Biosynthesis of secondary metabolites (map01110)

[Classification]
  Phytochemical compounds > Terpenoids > Carotenoids and apocarotenoids > Apocarotenoids

[Cross-references]
  CAS: 11017-56-4
  PubChem: 11382
  ChEBI: 9290
  KNApSAcK: C00003486
  NIKKAJI: J465.547H
